Equation: (2E)-geranylhydroquinone + reduced [NADPH--hemoprotein reductase] + O2 = (2Z)-3''-hydroxygeranylhydroquinone + oxidized [NADPH--hemoprotein reductase] + H2O + H(+)
Participants:
- (2E)-geranylhydroquinone [geranylhydroquinone]: CHEBI:24233; formula C16H22O2, charge 0; SMILES CC(C)=CCC/C(C)=C/Cc1cc(O)ccc1O
- reduced [NADPH--hemoprotein reductase]: GENERIC:11964; reactive part FMNH2 (CHEBI:57618)
- O2 [dioxygen]: CHEBI:15379; formula O2, charge 0; SMILES O=O
- (2Z)-3''-hydroxygeranylhydroquinone [3''-hydroxy-geranylhydroquinone]: CHEBI:61158; formula C16H22O3, charge 0; SMILES CC(C)=CCC/C(=C/Cc1cc(O)ccc1O)CO
- oxidized [NADPH--hemoprotein reductase]: GENERIC:11965; reactive part FMN (CHEBI:58210)
- H2O [water]: CHEBI:15377; formula H2O, charge 0; SMILES O
- H(+) [hydron]: CHEBI:15378; formula H, charge 1; SMILES [H+]
Reaction SMILES (left to right): CC(C)=CCC/C(C)=C/CC1=CC(O)=CC=C1O.CC1=C(C)C=C2C(=C1)NC1=C(NC(=O)NC1=O)N2C[C@H](O)[C@H](O)[C@H](O)COP(=O)([O-])[O-].O=O>>CC(C)=CCC/C(=C/CC1=CC(O)=CC=C1O)CO.CC1=C(C)C=C2C(=C1)/N=C1/C(=O)[N-]C(=O)N=C1N2C[C@H](O)[C@H](O)[C@H](O)COP(=O)([O-])[O-].[H]O[H].[H+]
Status: approved, chemically balanced.

Enzymes curated in Swiss-Prot (1 proteins, 1 organisms):
- Arnebia euchroma (Pink arnebia) (Lithospermum euchromon): CYP76B74 (A0A3Q9R4N5; physiological direction left-to-right; experimental; PMID:30498024)

Literature: PMID:10664138, PMID:30498024

Enzyme classification: EC 1.14.14.174, geranylhydroquinone 3''-hydroxylase
Cross-references: MetaCyc RXN-8922
Rhea entry RHEA:28146.
